Source: MetaCyc pathway diagram

Processes:
1. O2 + arg => H2O + 4-guanidinobutyramide + CO2
   catalysed by: arginine 2-monooxygenase (needs or is activated by FAD) (inhibited by O2); L-arginine decarboxyoxidase (needs or is activated by FMN, Mg2+, Mn2+, PLP) (inhibited by sodium tetrahydridoborate, hydroxylamine)
2. H2O + 4-guanidinobutyramide => 4-guanidinobutanoate + ammonium
   catalysed by: guanidinobutyramidase
3. H2O + 4-guanidinobutanoate => urea + 4-aminobutanoate
   catalysed by: guanidinobutyrase; GbuA; Gbh (needs or is activated by Zn2+) (inhibited by thioglycolate, 5-aminopentanoate); guanidinobutyrate amidinohydrolase; 2-ketoarginine ureohydrolase / guanidinobutyrase (needs or is activated by Zn2+) (inhibited by thioglycolate)

Pathway name: L-arginine degradation X (arginine monooxygenase pathway)

Identifier: ARGDEG-V-PWY
